Organism: Homo sapiens

Regulation collected from pathway and interaction resources:
- Signalling regulators without a cited paper, each inhibits [this gene product]: MAX, MYC [Wang]
- AR (Androgen receptor) regulates transcription of [this gene product] [HTRIdb; PMID 20610535]
- MYC (Myc proto-oncogene protein) represses transcription of [this gene product] [DoRothEA-A, HTRI, HTRIdb, RegNetwork, TFactS, TRED, DoRothEA confidence A; PMID 12747840]

Intercellular roles and location: intracellular, receptor

Target: ALDH9A1
Identifier: P49189
Protein name: 4-trimethylaminobutyraldehyde dehydrogenase